Reaction: hydrogen sulfide + Acceptor = elemental sulfur + a reduced two electron carrier
Not balanced or not checked.
Compounds:
- hydrogen sulfide (MNXM1366460; chebi:29919), HS, charge -1, SMILES [H][S-]
- Acceptor (MNXM8975; keggC:C00028)
- elemental sulfur (MNXM2820; chebi:33403)
- a reduced two electron carrier (MNXM36; metacycM:Donor-H2), H4*, charge 0, SMILES [H][*]([H])([H])[H]

The same reaction in each source database:
- ModelSEED: Donor-H2 + Elemental-Sulfur = H2S + Acceptor

Names: sulfur reductase; (donor):sulfur oxidoreductase; 1.97.1.3-RXN.c
EC numbers: 1.97.1.3 (Transferred entry: 1.12.98.4)
Source identifiers: ModelSEED rxn17373
MetaNetX MNXR173989
